FGFRL1: pathway-derived functional interactions
Reactome functional interaction network. Organism: Homo sapiens.

- FGFRL1 is functionally linked, without direction, to [same complex, shared input] FGF10, FGF22, FGF3, FGF4, FGF8, SPRED1, SPRED2.